RHEA:38067: 2-(9Z-octadecenoyl)-glycerol + tetradecanoyl-CoA = 1-tetradecanoyl-2-(9Z)-octadecenoyl-sn-glycerol + CoA

Participants:
- 2-(9Z-octadecenoyl)-glycerol [2-oleoylglycerol]: CHEBI:73990; formula C21H40O4, charge 0; SMILES CCCCCCCC/C=C\CCCCCCCC(=O)OC(CO)CO
- tetradecanoyl-CoA [myristoyl-CoA(4−)]: CHEBI:57385; formula C35H58N7O17P3S, charge -4; SMILES CCCCCCCCCCCCCC(=O)SCCNC(=O)CCNC(=O)[C@H](O)C(C)(C)COP(=O)([O-])OP(=O)([O-])OC[C@H]1O[C@@H](n2cnc3c(N)ncnc32)[C@H](O)[C@@H]1OP(=O)([O-])[O-]
- 1-tetradecanoyl-2-(9Z)-octadecenoyl-sn-glycerol [1-myristoyl-2-oleoyl-sn-glycerol]: CHEBI:75465; formula C35H66O5, charge 0; SMILES CCCCCCCC/C=C\CCCCCCCC(=O)O[C@@H](CO)COC(=O)CCCCCCCCCCCCC
- CoA [coenzyme A(4−)]: CHEBI:57287; formula C21H32N7O16P3S, charge -4; SMILES CC(C)(COP(=O)([O-])OP(=O)([O-])OC[C@H]1O[C@@H](n2cnc3c(N)ncnc32)[C@H](O)[C@@H]1OP(=O)([O-])[O-])[C@@H](O)C(=O)NCCC(=O)NCCS
Reaction SMILES (left to right): CCCCCCCC/C=C\CCCCCCCC(=O)OC(CO)CO.CCCCCCCCCCCCCC(=O)SCCNC(=O)CCNC(=O)[C@H](O)C(C)(C)COP(=O)([O-])OP(=O)([O-])OC[C@H]1O[C@@H](N2C=NC3=C2N=CN=C3N)[C@H](O)[C@@H]1OP(=O)([O-])[O-]>>CCCCCCCC/C=C\CCCCCCCC(=O)O[C@@H](CO)COC(=O)CCCCCCCCCCCCC.CC(C)(COP(=O)([O-])OP(=O)([O-])OC[C@H]1O[C@@H](N2C=NC3=C2N=CN=C3N)[C@H](O)[C@@H]1OP(=O)([O-])[O-])[C@@H](O)C(=O)NCCC(=O)NCCS
Status: approved, chemically balanced.
Gene Ontology function: GO:0003846 2-acylglycerol O-acyltransferase activity
Specific form of: a 2-acylglycerol + an acyl-CoA = a 1,2-diacyl-sn-glycerol + CoA (RHEA:32947)

Literature: PMID:12077311
